A drug

[Properties]
  Formula: C6H6O5S. C4H11N
  Exact mass: 263.0827
  Mol weight: 263.31

[Efficacy]
  Hemostatic

[Class]
  Blood modifier agent
  DG02016  Hemostatics

This drug is Ethamsylate (USAN).
KEGG drug D01282
Also called: Etamsylate (JAN/INN)

[Classification]
  Anatomical Therapeutic Chemical (ATC) classification > B BLOOD AND BLOOD FORMING ORGANS > B02 ANTIHEMORRHAGICS > B02B VITAMIN K AND OTHER HEMOSTATICS > B02BX Other systemic hemostatics > B02BX01 Etamsylate
  Drug groups > Blood modifier agent > DG02016  Hemostatics

[Comment]
  ATC code: B02BX01

[Cross-references]
  CAS: 2624-44-4
  PubChem: 7848345
  ChEBI: 31563
  LigandBox: D01282
  J-GLOBAL: J334.665J
